# S-(2,2-dichloro-1-hydroxy)ethyl-glutathione 2,2-dichloroacetaldehyde-lyase (glutathione-forming)
KEGG reaction R07091

[Equation]
2,2-Dichloroacetaldehyde + Glutathione <=> S-(2,2-Dichloro-1-hydroxy)ethyl glutathione

[Compounds]
  Glutathione (C00051, C10H17N3O6S)
  2,2-Dichloroacetaldehyde (C14858, C2H2Cl2O)
  S-(2,2-Dichloro-1-hydroxy)ethyl glutathione (C14861, C12H19Cl2N3O7S)

[Substrate-product pairs]
  Glutathione / S-(2,2-Dichloro-1-hydroxy)ethyl glutathione (RC00840)
  2,2-Dichloroacetaldehyde / S-(2,2-Dichloro-1-hydroxy)ethyl glutathione (RC01769)

[Pathways]
  Metabolism of xenobiotics by cytochrome P450 (map00980)

[Enzymes]
  glutathione transferase (EC 2.5.1.18)

[Orthologs]
  glutathione S-transferase (GST, gst, K00799): human GSTO2, GSTA5, GSTT4, GSTA1, GSTA2, GSTA3, GSTA4, GSTM1, GSTM2, GSTM3, GSTM4, GSTM5, GSTP1, GSTT1, GSTT2, MGST1, MGST2, MGST3, GSTT2B, GSTO1; budding yeast GTT1, URE2; Arabidopsis GSTF7, GSTF6, GSTF5, GSTF4, GSTU18, ERD9, GSTU24, GSTU25, GSTU26, GSTU13, GSTU14, GSTF14, GSTU28, GSTU15, GSTU16, AT1G65820, GSTU12, GSTU11, GSTU10, GSTU23, GSTU22, GSTU21, GSTU20, GSTU19, GSTF3, GSTU7, GSTU6, GSTU5, GSTU4, GSTU3, GSTU2, GSTU1, GSTF9, GSTF10, GSTF8, GSTF11, GSTU8, GSTU27, GSTL2, ATGSTF13, GSTF2, GSTL1, GSTL3, GSTF12, GSTT1, GSTT3, GSTT2, GSTU9; E. coli gstB, gstA, yfcF
  prostaglandin-H2 D-isomerase / glutathione transferase (HPGDS, K04097): human HPGDS
  glutathione S-transferase kappa 1 (GSTK1, K13299): human GSTK1
  glutathione S-transferase P (GSTP, K23790): human GSTP1

[Comment]
  glutathione S-transferase
